Molecular mechanism of myostatin in muscle mass regulation in CKD
The growth hormone-insulin-like growth factor-I axis in chronic kidney disease. Robert H. Mak, et al. Growth Horm IGF Res. ;18(1):17-25. PMC2706146, Fig. 3

Molecular mechanism of myostatin in muscle mass regulation in CKD. Myostatin appears to induce muscle wasting independent of NF-κB pathway. Increased levels of myostatin blocks myogenesis by downregulating pax3 and myoD expression. In addition, myostatin upregulates proteolysis by phosphorylating FOXO1 through the inhibition of the PI3K/AKT signaling pathway. Blunt-ended line represents inhibition.

Candidate Homo sapiens genes, from OCR of the figure and alias matching: AKT2, AKT1, AKT3, PAX3, FBXO32
